Prenalterol
organism not stated, Comparative Toxicogenomics Database, MeSH D011294

Interactions in context:
- Prenalterol binds to and results in increased activity of ADRB1 protein (PMID 6145533)
